OptFlux repository model iMA871: Xylulose
Organism: an organism that the file does not name
2 reactions and 2 genes.

1. Xylulose kinase, EC 2.7.1.17
   D-Xylulose_C5H10O5 + ATP_C10H16N5O13P3 -> D-Xylulose 5-phosphate_C5H11O8P + ADP_C10H15N5O10P2  (cytoplasm)
   Genes: g209771

2. Dihydroxyacetone synthase, EC 2.2.1.3
   Formaldehyde_CH2O + D-Xylulose 5-phosphate_C5H11O8P <-> D-Glyceraldehyde 3-phosphate_C3H7O6P + Glycerone (DHA/dihydroxyacetone)  (cytoplasm)
   Genes: g184680